# PDK4
Organism: Homo sapiens
Identifier: Q16654
Protein name: [Pyruvate dehydrogenase (acetyl-transferring)] kinase isozyme 4, mitochondrial

Regulation collected from pathway and interaction resources:
- PPARA (Peroxisome proliferator-activated receptor alpha) induces transcription of PDK4 [ExTRI, GEREDB, NTNU.Curated, TRRUST, DoRothEA confidence D; PMID 11554740, 15292029, 15955060, 16623704, 17202796, 17669420, 20638986, 21625432]
- ESRRA (Steroid hormone receptor ERR1) induces transcription of PDK4 [ExTRI, GEREDB, IntAct, NTNU.Curated, DoRothEA confidence D; PMID 16314495, 16623704, 17079227, 17202796, 19451226, 19703515, 21625432]
- FOXO1 (Forkhead box protein O1) induces transcription of PDK4 [ARACNe-GTEx, ExTRI, NTNU.Curated, Pavlidis2021, TFactS, DoRothEA confidence A; PMID 12820900, 15047604, 17079227, 19703515, 21081708]
- PPARD (Peroxisome proliferator-activated receptor delta) induces transcription of PDK4 [ExTRI, GEREDB, NTNU.Curated, TRRUST, DoRothEA confidence D; PMID 15955060, 18308721, 19928766, 21750705]
- ESRRG (Estrogen-related receptor gamma) induces transcription of PDK4 [ExTRI, GEREDB, NTNU.Curated; PMID 17079227, 19690166, 23050013]
- E2F1 (Transcription factor E2F1) activates (majority of sources) or inhibits PDK4 [ExTRI, GEREDB, NTNU.Curated, TFactS, TRRUST, DoRothEA confidence A; PMID 18667418, 21625432]
- NR0B2 (Nuclear receptor subfamily 0 group B member 2) represses transcription of PDK4 [ExTRI, NTNU.Curated; PMID 21081708, 22698918]
- STAT5A (Signal transducer and activator of transcription 5A) induces transcription of PDK4 [ExTRI, NTNU.Curated; PMID 17360981, 22698918]
- BCL3 (B-cell lymphoma 3 protein) induces transcription of PDK4 [ExTRI, NTNU.Curated; PMID 19451226]
- CEBPB (CCAAT/enhancer-binding protein beta) induces transcription of PDK4 [ExTRI, NTNU.Curated; PMID 21586575]
- CREBZF (CREB/ATF bZIP transcription factor) represses transcription of PDK4 [ExTRI, NTNU.Curated; PMID 19690166]
- E2F4 (Transcription factor E2F4) regulates transcription of PDK4 [HTRIdb; PMID 17531812]
- FOXO3 (Forkhead box protein O3) induces transcription of PDK4 [ExTRI, NTNU.Curated; PMID 15047604]
- HAND2 (Heart- and neural crest derivatives-expressed protein 2) induces transcription of PDK4 [GOA; PMID 24161931]
- HNF4A (Hepatocyte nuclear factor 4-alpha) induces transcription of PDK4 [ExTRI, NTNU.Curated, PAZAR, DoRothEA confidence D; PMID 15967803]
- NCOR1 (Nuclear receptor corepressor 1) represses transcription of PDK4 [GOA; PMID 19955185]
- NFKB1 complex represses transcription of PDK4 [ExTRI, TRRUST; PMID 21625432]
- NFKB1 (Nuclear factor NF-kappa-B p105 subunit) represses transcription of PDK4 [TRRUST, DoRothEA confidence D; PMID 21625432]
- NFKB1+NFKB2 complex represses transcription of PDK4 [ExTRI, TRRUST; PMID 21625432]
- NFKB1+REL complex represses transcription of PDK4 [ExTRI, TRRUST; PMID 21625432]
- NFKB1+RELA complex represses transcription of PDK4 [ExTRI, TRRUST; PMID 21625432]
- NFKB1+RELB complex represses transcription of PDK4 [ExTRI, TRRUST; PMID 21625432]
- NFKB2 complex represses transcription of PDK4 [ExTRI, TRRUST; PMID 21625432]
- NFKB2+REL complex represses transcription of PDK4 [ExTRI, TRRUST; PMID 21625432]
- NFKB2+RELA complex represses transcription of PDK4 [ExTRI, TRRUST; PMID 21625432]
- NFKB2+RELB complex represses transcription of PDK4 [ExTRI, TRRUST; PMID 21625432]
- NR3C1 (Glucocorticoid receptor) induces transcription of PDK4 [ExTRI, NTNU.Curated; PMID 15047604]
- REL complex represses transcription of PDK4 [ExTRI, TRRUST; PMID 21625432]
- RELA complex represses transcription of PDK4 [ExTRI, TRRUST; PMID 21625432]
- RELA (Transcription factor p65) represses transcription of PDK4 [TRRUST, DoRothEA confidence D; PMID 21625432]
- RELA+RELB complex represses transcription of PDK4 [ExTRI, TRRUST; PMID 21625432]
- RELB complex represses transcription of PDK4 [ExTRI, TRRUST; PMID 21625432]
- REL+RELA complex represses transcription of PDK4 [ExTRI, TRRUST; PMID 21625432]
- REL+RELB complex represses transcription of PDK4 [ExTRI, TRRUST; PMID 21625432]
- SIRT1 (NAD-dependent protein deacetylase sirtuin-1) induces transcription of PDK4 [NTNU.Curated; PMID 21081708]
- SP1 (Transcription factor Sp1) induces transcription of PDK4 [ExTRI, NTNU.Curated; PMID 16757381]
- hsa-miR-152-3p targets the mRNA of PDK4 [miRTarBase; PMID 34165388]
- Binding partners, no direction known: PDK4 [HINT, HPRD; PMID 11978179, 18658136, 21904029, 34274549]

Intercellular roles and location: intracellular, receptor